ModelSEED biochemistry: compounds

Eflornithine (cpd04997): formula C6H12F2N2O2, charge 0, mass 183.0; SMILES NC(CCC[NH3+])(C(=O)[O-])C(F)F; InChIKey VLCYCQAOQCDTCN-UHFFFAOYSA-N; synonyms DL-Ornithine, 2-(difluoromethyl)-; difluoromethylornithine; KEGG C07997; MetaCyc DIFLUOROMETHYLORNITHINE
Furazolidone (cpd04998): formula C8H7N3O5, charge 0, mass 225.0; SMILES O=C1OCCN1/N=C/c1ccc([N+](=O)[O-])o1; InChIKey PLHJDBGFXBMTGZ-WEVVVXLNSA-N; KEGG C07999
Melarsoprol (cpd04999): formula C12H15AsN6OS2, charge 0, mass 398.0; SMILES Nc1nc(N)nc(Nc2ccc([As]3SCC(CO)S3)cc2)n1; InChIKey JCYZMTMYPZHVBF-UHFFFAOYSA-N; KEGG C08001
Nifurtimox (cpd05000): formula C10H13N3O5S, charge 0, mass 287.0; SMILES CC1CS(=O)(=O)CCN1/N=C/c1ccc([N+](=O)[O-])o1; InChIKey ARFHIAQFJWUCFH-IZZDOVSWSA-N; KEGG C08002
Alfentanil (cpd05001): formula C21H33N6O3, charge 1, mass 416.0; SMILES CCC(=O)N(c1ccccc1)C1(COC)CC[NH+](CCn2nnn(CC)c2=O)CC1; InChIKey IDBPHNDTYPBSNI-UHFFFAOYSA-O; KEGG C08005
Alfentanil hydrochloride anhydrous (cpd05002): formula C21H32N6O3, charge 0, mass 416.0
Buprenorphine (cpd05003): formula C29H42NO4, charge 1, mass 468.0; SMILES CO[C@]12CC[C@@]3(C[C@@H]1C(C)(O)C(C)(C)C)[C@H]1Cc4ccc(O)c5c4[C@@]3(CC[NH+]1CC1CC1)[C@H]2O5; InChIKey RMRJXGBAOAMLHD-IHFGGWKQSA-O; KEGG C08007; MetaCyc CPD-22086
Dezocine (cpd05004): formula C16H24NO, charge 1, mass 246.0; SMILES C[C@@]12CCCCC[C@@H](Cc3ccc(O)cc31)[C@@H]2[NH3+]; InChIKey VTMVHDZWSFQSQP-VBNZEHGJSA-O; KEGG C08010
LAAM (cpd05005): formula C23H32NO2, charge 1, mass 354.0; SMILES CC[C@H](OC(C)=O)C(C[C@H](C)[NH+](C)C)(c1ccccc1)c1ccccc1; InChIKey XBMIVRRWGCYBTQ-AVRDEDQJSA-O; synonyms Levomethadyl acetate; KEGG C08012; reaction: LAAM => nor-LAAM (rxn11868)
Levorphanol (cpd05006): formula C17H24NO, charge 1, mass 257.0; SMILES C[NH+]1CC[C@]23CCCC[C@H]2[C@H]1Cc1ccc(O)cc13; InChIKey JAQUASYNZVUNQP-USXIJHARSA-O; KEGG C08014
Morphine sulfate anhydrous (cpd05007): formula C34H39N2O10S, charge -1, mass 667.0
Oxycodone (cpd05008): formula C18H22NO4, charge 1, mass 315.0; SMILES COc1ccc2c3c1O[C@H]1C(=O)CC[C@@]4(O)[C@@H](C2)[NH+](C)CC[C@]314; InChIKey BRUQQQPBMZOVGD-XFKAJCMBSA-O; synonyms OxyContin; KEGG C08018; MetaCyc CPD-22083
Oxymorphone (cpd05009): formula C17H20NO4, charge 1, mass 301.0; SMILES C[NH+]1CC[C@]23c4c5ccc(O)c4O[C@H]2C(=O)CC[C@@]3(O)[C@H]1C5; InChIKey UQCNKQCJZOAFTQ-ISWURRPUSA-O; KEGG C08019
Remifentanil (cpd05010): formula C20H29N2O5, charge 1, mass 376.0; SMILES CCC(=O)N(c1ccccc1)C1(C(=O)OC)CC[NH+](CCC(=O)OC)CC1; InChIKey ZTVQQQVZCWLTDF-UHFFFAOYSA-O; KEGG C08021
Sufentanil (cpd05011): formula C22H31N2O2S, charge 1, mass 386.0; SMILES CCC(=O)N(c1ccccc1)C1(COC)CC[NH+](CCc2cccs2)CC1; InChIKey GGCSSNBKKAUURC-UHFFFAOYSA-O; synonyms N-{4-(methoxymethyl)-1-[2-(2-thienyl)ethyl]piperidin-4-yl}-N-phenylpropanamide; Dsuvia (brand name); Sufenta (brand name); KEGG C08022; MetaCyc CPD-21717
Hydrocodone (cpd05012): formula C18H22NO3, charge 1, mass 299.0; SMILES COc1ccc2c3c1O[C@H]1C(=O)CC[C@H]4[C@@H](C2)[NH+](C)CC[C@]314; InChIKey LLPOLZWFYMWNKH-CMKMFDCUSA-O; synonyms Dihydrocodeinone; KEGG C08024
Oxycodone hydrochloride (cpd05013): formula C18H22ClNO4, charge 0, mass 315.0; SMILES COc1ccc2c3c1O[C@H]1C(=O)CC[C@@]4(O)[C@@H](C2)[NH+](C)CC[C@]314.[Cl-]; InChIKey MUZQPDBAOYKNLO-RKXJKUSZSA-N; KEGG C08026
Nalmefene (cpd05014): formula C21H26NO3, charge 1, mass 339.0; SMILES C=C1CC[C@@]2(O)[C@H]3Cc4ccc(O)c5c4[C@@]2(CC[NH+]3CC2CC2)[C@H]1O5; InChIKey WJBLNOPPDWQMCH-MBPVOVBZSA-O; KEGG C08027
Methacycline hydrochloride (cpd05015): formula C22H22ClN2O8, charge -1, mass 442.0; SMILES C=C1c2cccc(O)c2C(=O)C2=C(O)[C@]3(O)C(=O)C(C(N)=O)=C([O-])[C@@H]([NH+](C)C)[C@@H]3[C@@H](O)[C@H]12.[Cl-]; InChIKey VZQARNDJLLWXGL-CCHMMTNSSA-M; KEGG C08029
Minocycline hydrochloride (cpd05016): formula C23H27N3O7, charge 0, mass 457.0
Erythromycin estorate (cpd05017): formula C52H97NO18S, charge 0, mass 1055.0; SMILES CCC(=O)O[C@H]1[C@H](O[C@@H]2[C@@H](C)[C@H](O[C@H]3C[C@@](C)(OC)[C@@H](O)[C@H](C)O3)[C@@H](C)C(=O)O[C@H](CC)[C@@](C)(O)[C@H](O)[C@@H](C)C(=O)[C@H](C)C[C@@]2(C)O)O[C@H](C)C[C@@H]1[NH+](C)C.CCCCCCCCCCCCOS(=O)(=O)[O-]; InChIKey AWMFUEJKWXESNL-JZBHMOKNSA-N; synonyms Erythromycin estolate; KEGG C08031
Quinupristin (cpd05018): formula C53H68N9O10S, charge 1, mass 1022.0; SMILES CC[C@H]1NC(=O)[C@@H](NC(=O)c2ncccc2O)[C@@H](C)OC(=O)[C@H](c2ccccc2)NC(=O)C2CC(=O)C(CS[C@@H]3C[NH+]4CCC3CC4)CN2C(=O)[C@H](Cc2ccc(N(C)C)cc2)N(C)C(=O)[C@@H]2CCCN2C1=O; InChIKey WTHRRGMBUAHGNI-MJWHERSYSA-O; KEGG C08032
Dalfopristin (cpd05019): formula C34H50N4O9S, charge 0, mass 690.0; SMILES CCN(CC)CCS(=O)(=O)[C@@H]1CCN2C(=O)c3coc(n3)CC(=O)C[C@H](O)/C=C(C)/C=C/CNC(=O)/C=C/[C@@H](C)[C@@H](C(C)C)OC(=O)[C@H]12; InChIKey SUYRLXYYZQTJHF-PSUTZUHDSA-N; KEGG C08033
Quinupristin-dalfopristin (cpd05020): formula C87H118N13O19S2, charge 1, mass 1711.0; SMILES CCN(CC)CCS(=O)(=O)[C@@H]1CCN2C(=O)c3coc(n3)CC(=O)C[C@H](O)/C=C(C)/C=C/CNC(=O)/C=C/[C@@H](C)[C@@H](C(C)C)OC(=O)C12.CC[C@H]1NC(=O)[C@@H](NC(=O)c2ncccc2O)[C@@H](C)OC(=O)[C@H](c2ccccc2)NC(=O)C2CC(=O)C(CS[C@@H]3C[NH+]4CCC3CC4)CN2C(=O)[C@H](Cc2ccc(N(C)C)cc2)N(C)C(=O)[C@@H]2CCCN2C1=O; InChIKey PPKJUHVNTMYXOD-HVWWIRKTSA-O; KEGG C08034
Hexachlorophene (cpd05022): formula C13H4Cl6O2, charge -2, mass 403.0; SMILES [O-]c1c(Cl)cc(Cl)c(Cl)c1Cc1c([O-])c(Cl)cc(Cl)c1Cl; InChIKey ACGUYXCXAPNIKK-UHFFFAOYSA-L; synonyms 2,2',3,3',5,5'-hexachloro-6,6'-dihydroxydiphenylmethane; 2,2'-methanediylbis(3,4,6-trichlorophenol); 2,2'-methylenebis(3,4,6-trichlorophenol); Nabac; KEGG C08039; MetaCyc CPD-24784
Iodine aqueous (cpd05023): formula I3K, charge 0, mass 420.0; SMILES I[I-]I.[K+]; InChIKey DKNPRRRKHAEUMW-UHFFFAOYSA-N; synonyms Iodine-potassium iodide complex; Potassium triiodide; KEGG C08040
Nitrofurazone (cpd05024): formula C6H6N4O4, charge 0, mass 198.0; SMILES NC(=O)N/N=C/c1ccc([N+](=O)[O-])o1; InChIKey IAIWVQXQOWNYOU-FPYGCLRLSA-N; synonyms 5-Nitro-2-furaldehyde semicarbazone; nitrofural; KEGG C08042; MetaCyc CPD0-2497; reaction: 2 NADPH + 2 H+ + Nitrofurazone => H2O + 2 NADP + (E)-{[5-(hydroxyamino)furan-2-yl]methylidene}aminourea (rxn57221)
Kanamycin sulfate (cpd05026): formula C18H40N4O15S, charge 2, mass 581.0; SMILES O=S(=O)([O-])[O-].[NH3+]C[C@H]1O[C@H](O[C@H]2[C@H](O)[C@@H](O[C@H]3O[C@H](CO)[C@@H](O)[C@H]([NH3+])[C@H]3O)[C@H]([NH3+])C[C@@H]2[NH3+])[C@H](O)[C@@H](O)[C@@H]1O; InChIKey OOYGSFOGFJDDHP-KMCOLRRFSA-P; synonyms Kanamycin monosulfate; KEGG C08046
Sulfamethizole (cpd05029): formula C9H9N4O2S2, charge -1, mass 269.0; SMILES Cc1nnc([N-]S(=O)(=O)c2ccc(N)cc2)s1; InChIKey IQWXRHQBRWRAEM-UHFFFAOYSA-N; KEGG C08050
Sulfacetamide sodium anhydrous (cpd05030): formula C8H9N2NaO3S, charge 0, mass 23.0; SMILES CC([O-])=NS(=O)(=O)c1ccc(N)cc1.[Na+]; InChIKey PQMSFAORUFMASU-UHFFFAOYSA-M; KEGG C08051
Cinoxacin (cpd05031): formula C12H9N2O5, charge -1, mass 261.0; SMILES CCn1nc(C(=O)[O-])c(=O)c2cc3c(cc21)OCO3; InChIKey VDUWPHTZYNWKRN-UHFFFAOYSA-M; KEGG C08052
Lomefloxacin hydrochloride (cpd05032): formula C17H19ClF2N3O3, charge -1, mass 350.0; SMILES CCn1cc(C(=O)[O-])c(=O)c2cc(F)c(N3CC[NH2+]C(C)C3)c(F)c21.[Cl-]; InChIKey KXEBLAPZMOQCKO-UHFFFAOYSA-M; KEGG C08053
Moxifloxacin hydrochloride (cpd05033): formula C21H24ClFN3O4, charge -1, mass 400.0; SMILES COc1c(N2CC3CCC[NH2+]C3C2)c(F)cc2c(=O)c(C(=O)[O-])cn(C3CC3)c12.[Cl-]; InChIKey IDIIJJHBXUESQI-UHFFFAOYSA-M; KEGG C08054
Sodium p-aminosalicylate (cpd05034): formula C7H6NNaO3, charge 0, mass 23.0; SMILES Nc1ccc(C(=O)[O-])c(O)c1.[Na+]; InChIKey FVVDKUPCWXUVNP-UHFFFAOYSA-M; synonyms Aminosalicylate sodium anhydrous; KEGG C08055
Capreomycin sulfate (cpd05035): formula C25H45N14O15RS2, charge -2, mass 846.0
Rifapentine (cpd05038): formula C47H64N4O12, charge 0, mass 875.0; SMILES CO[C@H]1/C=C/O[C@@]2(C)Oc3c(C)c([O-])c4c(O)c(c(/C=N/N5CC[NH+](C6CCCC6)CC5)c(O)c4c3C2=O)NC(=O)/C(C)=C\C=C\[C@H](C)[C@H](O)[C@@H](C)[C@@H](O)[C@@H](C)[C@H](OC(C)=O)[C@@H]1C; InChIKey WDZCUPBHRAEYDL-GZAUEHORSA-N; KEGG C08059
1,4-Cyclohexanedione (cpd05042): formula C6H8O2, charge 0, mass 112.0; SMILES O=C1CCC(=O)CC1; InChIKey DCZFGQYXRKMVFG-UHFFFAOYSA-N; KEGG C08063; reaction: 2 H2O + H+ + 2-Amino-5-oxo-cyclohex-1-enecarboxy-CoA <=> CoA + CO2 + NH3 + 1,4-Cyclohexanedione (rxn03835)
Butoconazole (cpd05044): formula C19H18Cl3N2S, charge 1, mass 410.0; SMILES Clc1ccc(CCC(Cn2cc[nH+]c2)Sc2c(Cl)cccc2Cl)cc1; InChIKey SWLMUYACZKCSHZ-UHFFFAOYSA-O; KEGG C08065
Butoconazole nitrate (cpd05045): formula C19H18Cl3N3O3S, charge 0, mass 473.0; SMILES Clc1ccc(CCC(Cn2cc[nH+]c2)Sc2c(Cl)cccc2Cl)cc1.O=[N+]([O-])[O-]; InChIKey USRJXFMVWJSSBF-UHFFFAOYSA-O; KEGG C08066
Butenafine (cpd05046): formula C23H28N, charge 1, mass 318.0; SMILES C[NH+](Cc1ccc(C(C)(C)C)cc1)Cc1cccc2ccccc12; InChIKey ABJKWBDEJIDSJZ-UHFFFAOYSA-O; KEGG C08067
Econazole (cpd05047): formula C18H16Cl3N2O, charge 1, mass 380.0; SMILES Clc1ccc(COC(Cn2cc[nH+]c2)c2ccc(Cl)cc2Cl)cc1; InChIKey LEZWWPYKPKIXLL-UHFFFAOYSA-O; KEGG C08068
Econazole nitrate (cpd05048): formula C18H16Cl3N3O4, charge 0, mass 443.0; SMILES Clc1ccc(COC(Cn2cc[nH+]c2)c2ccc(Cl)cc2Cl)cc1.O=[N+]([O-])[O-]; InChIKey OKHLIYJAUVITMY-UHFFFAOYSA-O; KEGG C08069
Miconazole nitrate (cpd05049): formula C18H15Cl4N3O4, charge 0, mass 477.0; SMILES Clc1ccc(COC(Cn2cc[nH+]c2)c2ccc(Cl)cc2Cl)c(Cl)c1.O=[N+]([O-])[O-]; InChIKey WTYHETMSCLHETQ-UHFFFAOYSA-O; KEGG C08070
Naftifine (cpd05050): formula C21H22N, charge 1, mass 288.0; SMILES C[NH+](C/C=C/c1ccccc1)Cc1cccc2ccccc12; InChIKey OZGNYLLQHRPOBR-DHZHZOJOSA-O; KEGG C08071
Naftifine hydrochloride (cpd05051): formula C21H22ClN, charge 0, mass 287.0; SMILES C[NH+](C/C=C/c1ccccc1)Cc1cccc2ccccc12.[Cl-]; InChIKey OLUNPKFOFGZHRT-YGCVIUNWSA-N; KEGG C08072
Pimaricin (cpd05052): formula C33H47NO13, charge 0, mass 665.0; SMILES C[C@@H]1C/C=C/C=C/C=C/C=C/[C@H](OC2O[C@H](C)[C@@H](O)[C@H]([NH3+])[C@@H]2O)C[C@@H]2O[C@](O)(C[C@@H](O)C[C@H]3O[C@@H]3/C=C/C(=O)O1)C[C@H](O)[C@H]2C(=O)[O-]; InChIKey NCXMLFZGDNKEPB-BQGNJOPGSA-N; synonyms Natamycin; natamycin; KEGG C08073; MetaCyc CPD-17213
Oxiconazole (cpd05053): formula C18H14Cl4N3O, charge 1, mass 427.0; SMILES Clc1ccc(CO/N=C(\Cn2cc[nH+]c2)c2ccc(Cl)cc2Cl)c(Cl)c1; InChIKey QRJJEGAJXVEBNE-HKOYGPOVSA-O; KEGG C08074
Oxiconazole nitrate (cpd05054): formula C18H14Cl4N4O4, charge 0, mass 490.0; SMILES Clc1ccc(CO/N=C(\Cn2cc[nH+]c2)c2ccc(Cl)cc2Cl)c(Cl)c1.O=[N+]([O-])[O-]; InChIKey UXNNFNBWDNTYDI-NDUABGMUSA-O; KEGG C08075
Sulconazole (cpd05055): formula C18H16Cl3N2S, charge 1, mass 396.0; SMILES Clc1ccc(CSC(Cn2cc[nH+]c2)c2ccc(Cl)cc2Cl)cc1; InChIKey AFNXATANNDIXLG-UHFFFAOYSA-O; KEGG C08076
Terbinafine (cpd05056): formula C21H26N, charge 1, mass 292.0; SMILES C[NH+](C/C=C/C#CC(C)(C)C)Cc1cccc2ccccc12; InChIKey DOMXUEMWDBAQBQ-WEVVVXLNSA-O; synonyms Lamisil; KEGG C08079; MetaCyc CPD-10571
Terconazole (cpd05057): formula C26H32Cl2N5O3, charge 1, mass 531.0; SMILES CC(C)[NH+]1CCN(c2ccc(OC[C@H]3CO[C@](Cn4cncn4)(c4ccc(Cl)cc4Cl)O3)cc2)CC1; InChIKey BLSQLHNBWJLIBQ-OZXSUGGESA-O; KEGG C08080
Tioconazole (cpd05058): formula C16H14Cl3N2OS, charge 1, mass 386.0; SMILES Clc1ccc(C(Cn2cc[nH+]c2)OCc2ccsc2Cl)c(Cl)c1; InChIKey QXHHHPZILQDDPS-UHFFFAOYSA-O; KEGG C08082
Amprenavir (cpd05060): formula C25H35N3O6S, charge 0, mass 505.0; SMILES CC(C)CN(C[C@@H](O)[C@H](Cc1ccccc1)NC(=O)O[C@H]1CCOC1)S(=O)(=O)c1ccc(N)cc1; InChIKey YMARZQAQMVYCKC-OEMFJLHTSA-N; KEGG C08086
Delavirdine mesilate (cpd05061): formula C23H31N6O6S2, charge -1, mass 552.0; SMILES CC(C)Nc1cccnc1N1CCN(C(=O)c2cc3cc(NS(C)(=O)=O)ccc3[nH]2)CC1.CS(=O)(=O)[O-]; InChIKey MEPNHSOMXMALDZ-UHFFFAOYSA-M; synonyms Delavirdine mesylate; KEGG C08087
Efavirenz (cpd05062): formula C14H9ClF3NO2, charge 0, mass 315.0; SMILES O=C1Nc2ccc(Cl)cc2[C@@](C#CC2CC2)(C(F)(F)F)O1; InChIKey XPOQHMRABVBWPR-ZDUSSCGKSA-N; KEGG C08088
Indinavir sulfate (cpd05063): formula C36H47N5O8S, charge -2, mass 710.0; SMILES CC(C)(C)NC(=O)[C@@H]1CN(Cc2cccnc2)CCN1C[C@@H](O)C[C@@H](Cc1ccccc1)C(=O)N[C@H]1c2ccccc2C[C@H]1O.O=S(=O)([O-])[O-]; InChIKey NUBQKPWHXMGDLP-BDEHJDMKSA-L; KEGG C08089